Data on one enzyme class from the literature (BRENDA)
Reaction: UDP-N-acetyl-alpha-D-glucosamine + lipopolysaccharide = UDP + N-acetyl-alpha-D-glucosaminyllipopolysaccharide
Natural substrates and products in Neisseria meningitidis: UDP-N-acetyl-D-glucosamine + lipooligosacccharide -> UDP + N-acetyl-D-glucosaminyllipooligosaccharide (involved in the synthesis of the lacto-N-neo-tetraose structural element of the bacterial lipooligosacccharide, lactose is the natural acceptor disaccharide sequence in lipooligosaccharide) [Blixt 1999]; inner-core biosynthesis of lipooligosaccharide, an outer membrane glycolipid [Kahler 1996]
Substrates and products in Neisseria meningitidis: no sugar donors: UDPglucose, UDPgalactose, UDPglucosamine, overview over oligosaccharide acceptor specificity [Blixt 1999]; UDP-N-acetyl-D-galactosamine + lipooligosacccharide -> UDP + N-acetyl-D-galactosaminyllipooligosaccharide (76% of activity with UDP-N-acetyl-D-glucosamine, 10fold lower affinity than for UDP-N-acetyl-D-glucosamine, beta1-3-linkage of N-acetyl-D-galactosamine to accepting Gal residues) [Blixt 1999]; UDP-N-acetyl-D-glucosamine + Galbeta1-3GalNAcbeta-O-4-nitrophenol -> UDP + GlcNAcbeta-1-3Galbeta1-3GalNAcbeta-O-4-nitrophenol [Blixt 1999]; UDP-N-acetyl-D-glucosamine + Galbeta1-3GalNAcbeta-O-p-nitrophenol -> UDP + GlcNAcbeta-1-3Galbeta1-3GalNAcbeta-O-p-nitrophenol (low affinity) [Blixt 1999]; UDP-N-acetyl-D-glucosamine + Galbeta1-4Glc lipooligosaccharide -> UDP + GlcNAcbeta1-3Galbeta1-4Glc lipooligosaccharide (low affinity) [Blixt 1999]; UDP-N-acetyl-D-glucosamine + Galbeta1-4Glcbeta-O-4-nitrophenol -> UDP + GlcNAcbeta1-3Galbeta1-4Glcbeta-O-4-nitrophenol [Blixt 1999]; UDP-N-acetyl-D-glucosamine + Galbeta1-4Glcbeta-O-4-nitrophenol lipooligosaccharide -> UDP + GlcNAcbeta1-3Galbeta1-4Glcbeta-O-4-nitrophenol lipooligosaccharide [Blixt 1999]; UDP-N-acetyl-D-glucosamine + Galbeta1-4Glcbeta-O-p-nitrophenol -> UDP + GlcNAcbeta1-3Galbeta1-4Glcbeta-O-p-nitrophenol [Blixt 1999]; UDP-N-acetyl-D-glucosamine + Galbeta1-4GlcNAcbeta-O-4-nitrophenol lipooligosaccharide -> UDP + GlcNAcbeta1-3Galbeta1-4GlcNAcbeta-O-4-nitrophenol lipooligosaccharide [Blixt 1999]; UDP-N-acetyl-D-glucosamine + Galbeta1-4GlcNAcbeta-O-p-nitrophenol -> UDP + GlcNAcbeta1-3-Galbeta1-4GlcNAcbeta-O-p-nitrophenol [Blixt 1999]; UDP-N-acetyl-D-glucosamine + lactose -> UDP + beta-D-GlcNAc-(1->4)-beta-D-Gal-(1->4)-beta-D-Glc (lactose is the highly preferred acceptor substrate) [Blixt 1999]; UDP-N-acetyl-D-glucosamine + lipooligosacccharide -> UDP + N-acetyl-D-glucosaminyllipooligosaccharide (involved in the synthesis of the lacto-N-neo-tetraose structural element of the bacterial lipooligosacccharide, terminal Gal is an absolute acceptor requirement, broad acceptor specificity toward both alpha- and beta-galactosides structurally related to N- or O-protein or lipid-linked oligosaccharides, beta1-3-linkage of N-acetyl-D-glucosamine to accepting Gal residues in the extending lipooligosacccharide, lactose is the highly preferred acceptor substrate, enzyme also acts efficiently on monomeric and dimeric N-acetyllactosamine) [Blixt 1999]; UDP-N-acetyl-D-glucosamine + N-acetyllactosamine -> UDP + N-acetyl-D-glucosaminyl-N-acetyllactosamine (enzyme also acts efficiently on monomeric and dimeric N-acetyllactosamine) [Blixt 1999]
Substrates and products in Neisseria meningitidis: different genes lgtA and rfaK encode enzymes which transfer N-acetylglucosamine to lipooligosaccharides, lgtA: beta-1,3-N-acetylglucosamine transferase, rfaK: alpha-1,2-N-acetylglucosamine transferase [Kahler 1996]; UDP-N-acetyl-D-glucosamine + lipooligosacccharide -> UDP + N-acetyl-D-glucosaminyllipooligosaccharide (transfers N-acetylglucosamine to lipooligosaccharides, structure of the lipooligosaccharide) [Kahler 1996]; synthesized donor substrates methyl-(2-acetamido-2-deoxy-alpha-D-glucopyranosyl)-diphosphate, benzyl-(2-acetamido-2-deoxy-alpha-D-glucopyranosyl)-diphosphate, 4-phenylbutyl-(2-acetamido-2-deoxy-alpha-D-glucopyranosyl)-diphosphate and 2-acetamido-2-deoxy-alpha-D-glucopyranose 1-diphosphate show no reactivity [Khaled 2008]; UDP-N-acetyl-D-glucosamine + beta-D-Galp-(1-4)-beta-D-Glcp-O-(CH2)6-NH-dansyl -> ? [Khaled 2008]
Metals and ions in Neisseria meningitidis: Fe2+ (activates, less effective than Mn2+) [Blixt 1999]; Mg2+ (activates, less effective than Mn2+) [Blixt 1999]; Mn2+ (absolute requirement for divalent cations of which Mn2+ is most active, optimal concentration: 15 mM) [Blixt 1999]; Mn2+ [Khaled 2008]
Inhibitors (-) in Neisseria meningitidis: not inhibited by UMP [Blixt 1999]; UDP (1.5 mM: 50% inhibition) [Blixt 1999]; 2-acetamido-2-deoxy-alpha-D-glucopyranosyl 1-diphosphate [Khaled 2008]
IC50 in Neisseria meningitidis: 7 mM for 2-acetamido-2-deoxy-alpha-D-glucopyranosyl 1-diphosphate [Khaled 2008]
KM in Neisseria meningitidis: 0.22 mM for UDP-N-acetyl-D-glucosamine [Blixt 1999]; 2.4 mM for UDP-N-acetyl-D-galactosamine [Blixt 1999]; 4.3 mM for Galbeta1-4Glcbeta-O-4-nitrophenol (UDP-N-acetyl-D-glucosamine as donor) [Blixt 1999]; 4.5 mM for Galbeta1-4Glcbeta-O-4-nitrophenol lipooligosaccharide (UDP-N-acetyl-D-galactosamine as donor) [Blixt 1999]; 6.1 mM for Galbeta1-4GlcNAcbeta-O-4-nitrophenol lipooligosaccharide (UDP-N-acetyl-D-glucosamine as donor) [Blixt 1999]; 7.2 mM for Galbeta1-4GlcNAcbeta-O-4-nitrophenol lipooligosaccharide (UDP-N-acetyl-D-galactosamine as donor) [Blixt 1999]; 27 mM for Galbeta1-3GalNAcbeta-O-4-nitrophenol (UDP-N-acetyl-D-glucosamine as donor) [Blixt 1999]; 28 mM for Galbeta1-4Glc lipooligosaccharide (UDP-N-acetyl-D-glucosamine as donor) [Blixt 1999]; 36 mM for Galbeta1-4Glc lipooligosaccharide (UDP-N-acetyl-D-galactosamine as donor) [Blixt 1999]
Specific activity in Neisseria meningitidis: 0.08-0.09 µmol/min/mg [Blixt 1999]
Variants in Neisseria meningitidis: Tn916 mutagenesis: insertion mutant with inactivated enzyme prevents addition of GlcNAc and alpha-chain lacto-N-neotetraose to the lipooligosaccharide inner core [Kahler 1996]
pH optimum in Neisseria meningitidis: 7.5-8 [Blixt 1999]; 7.2 (assay at) [Khaled 2008]
pH range in Neisseria meningitidis: broad pH-range within enzyme is active [Blixt 1999]
Temperature optimum in Neisseria meningitidis: 20-30 °C [Blixt 1999]; 30 °C (assay at) [Blixt 1999]; 37 °C (assay at) [Khaled 2008]
Storage in Neisseria meningitidis: -20°C, 50% v/v glycerol, 5mg/ml bovine serum albumin, at least 5 months, stable [Blixt 1999]
Cloning in Neisseria meningitidis: cloning and overexpression of lgtA gene encoding enzyme in Escherichia coli BL21(DE3)/pLys, polypeptide of 333 amino acids [Blixt 1999]; rfaK gene encodes the alpha-1,2-N-acetylglucosamine transferase, 1065-bp open reading frame, rfaK gene is cotranscribed with lgtF as polycistronic message from a promoter upstream of lgtF: ice operon, lgtA gene encodes beta-1,3-N-acetylglucosamine transferase [Kahler 1996]; expressed in Escherichia coli [Khaled 2008]
Purification in Neisseria meningitidis: partial, recombinant enzyme expressed in Escherichia coli [Blixt 1999]
Application in Neisseria meningitidis: synthesis (enzyme promise to be a useful catalyst in the preparation of both GlcNAcbeta1-3Gal and GalNAc1-3Gal linkages) [Blixt 1999]
Substrates and products in Aeromonas hydrophila: UDP-N-acetyl-D-glucosamine + lipopolysaccharide -> ? [Jimenez 2009]
KM in Aeromonas hydrophila: 0.016 mM for lipopolysaccharide [Jimenez 2009]; 0.04 mM for UDP-N-acetyl-D-glucosamine [Jimenez 2009]; 0.052 mM for lipopolysaccharide (mutants with recombinant plasmids expression of C- or N-domains) [Jimenez 2009]; 0.119 mM for UDP-N-acetyl-D-glucosamine (mutants with recombinant plasmids expression of C- or N-domains) [Jimenez 2009]
kcat/KM in Aeromonas hydrophila: 1 mM-1 s-1 for UDP-N-acetyl-D-glucosamine (mutants with recombinant plasmids expression of C- or N-domains) [Jimenez 2009]; 2.5 mM-1 s-1 for lipopolysaccharide (mutants with recombinant plasmids expression of C- or N-domains) [Jimenez 2009]; 10 mM-1 s-1 for UDP-N-acetyl-D-glucosamine [Jimenez 2009]; 25 mM-1 s-1 for lipopolysaccharide [Jimenez 2009]
Cloning in Aeromonas hydrophila: overexpression in Escherichia coli BL21 [Jimenez 2009]
Purification in Aeromonas hydrophila: His-Tag affinity chromatography [Jimenez 2009]
Natural substrates and products in Neisseria meningitidis H44/76: UDP-N-acetyl-D-glucosamine + lipooligosacccharide -> UDP + N-acetyl-D-glucosaminyllipooligosaccharide (involved in the synthesis of the lacto-N-neo-tetraose structural element of the bacterial lipooligosacccharide, lactose is the natural acceptor disaccharide sequence in lipooligosaccharide) [Blixt 1999]; inner-core biosynthesis of lipooligosaccharide, an outer membrane glycolipid [Kahler 1996]
Substrates and products in Neisseria meningitidis H44/76: no sugar donors: UDPglucose, UDPgalactose, UDPglucosamine, overview over oligosaccharide acceptor specificity [Blixt 1999]; UDP-N-acetyl-D-galactosamine + lipooligosacccharide -> UDP + N-acetyl-D-galactosaminyllipooligosaccharide (76% of activity with UDP-N-acetyl-D-glucosamine, 10fold lower affinity than for UDP-N-acetyl-D-glucosamine, beta1-3-linkage of N-acetyl-D-galactosamine to accepting Gal residues) [Blixt 1999]; UDP-N-acetyl-D-glucosamine + lactose -> UDP + beta-D-GlcNAc-(1->4)-beta-D-Gal-(1->4)-beta-D-Glc (lactose is the highly preferred acceptor substrate) [Blixt 1999]; UDP-N-acetyl-D-glucosamine + lipooligosacccharide -> UDP + N-acetyl-D-glucosaminyllipooligosaccharide (involved in the synthesis of the lacto-N-neo-tetraose structural element of the bacterial lipooligosacccharide, terminal Gal is an absolute acceptor requirement, broad acceptor specificity toward both alpha- and beta-galactosides structurally related to N- or O-protein or lipid-linked oligosaccharides, beta1-3-linkage of N-acetyl-D-glucosamine to accepting Gal residues in the extending lipooligosacccharide, lactose is the highly preferred acceptor substrate, enzyme also acts efficiently on monomeric and dimeric N-acetyllactosamine) [Blixt 1999]; different genes lgtA and rfaK encode enzymes which transfer N-acetylglucosamine to lipooligosaccharides, lgtA: beta-1,3-N-acetylglucosamine transferase, rfaK: alpha-1,2-N-acetylglucosamine transferase [Kahler 1996]; UDP-N-acetyl-D-glucosamine + lipooligosacccharide -> UDP + N-acetyl-D-glucosaminyllipooligosaccharide (transfers N-acetylglucosamine to lipooligosaccharides, structure of the lipooligosaccharide) [Kahler 1996]
Natural substrates and products in Salmonella enterica subsp. enterica serovar Typhimurium: UDP-N-acetyl-D-glucosamine + lipopolysaccharide -> UDP + N-acetyl-D-glucosaminyllipopolysaccharide (involved in synthesis of cell wall lipopolysaccharides, transfers N-acetylglucosaminyl residues to a D-glucose residue in the partially completed lipopolysaccharide core, the results are consistent with the postulated attachment of N-acetylglucosamine to glucose, but do not exclude linkage to another residue) [Osborn 1964]
Substrates and products in Salmonella enterica subsp. enterica serovar Typhimurium: UDP-N-acetyl-D-glucosamine + lipopolysaccharide -> UDP + N-acetyl-D-glucosaminyllipopolysaccharide [Osborn 1964]
Localisation in Salmonella enterica subsp. enterica serovar Typhimurium: cell-wall membrane fraction [Osborn 1964]
Temperature optimum in Salmonella enterica subsp. enterica serovar Typhimurium: 37 °C (assay at) [Osborn 1964]
Natural substrates and products in [Haemophilus] ducreyi: involved in synthesis of glycoforms of lipooligosaccharide: synthesis of the A-branch and B-branch [Sun 2002]
Substrates and products in [Haemophilus] ducreyi: UDP-N-acetyl-D-glucosamine + lipooligosacccharide -> UDP + N-acetyl-D-glucosaminyllipooligosaccharide (transfers N-acetylglucosamine to lipooligosaccharides, structure of the lipooligosaccharide) [Sun 2002]
Variants in [Haemophilus] ducreyi: isogenic mutant, strain 35000HP-RSM212, with insertionally inactivated lgtA gene lacks N-acetylglucosamine and distal sugars in the lipooligosaccharide produced by the parental strain 35000HP [Sun 2002]
Cloning in [Haemophilus] ducreyi: lgtA gene encoding N-acetylglucosamine glycosyltransferase is cloned and expressed in Escherichia coli DH5alphapcnB, predicted amino acid sequence [Sun 2002]
Substrates and products in Neisseria gonorrhoeae: UDP-N-acetyl-D-glucosamine + lipooligosacccharide -> UDP + N-acetyl-D-glucosaminyllipooligosaccharide [Sun 2002]
Cloning in Neisseria gonorrhoeae: lgtA lipooligosaccharide N-acetylglucosamine glycosyltransferase gene, amino acid sequence [Sun 2002]

Enzyme: EC 2.4.1.56: lipopolysaccharide N-acetylglucosaminyltransferase.
Class: Transferases > Glycosyltransferases > Hexosyltransferases
Synonyms: acetylglucosaminyltransferase, uridine diphosphoacetylglucosamine-lipopolysaccharide, bifunctional glycosyltransferase, LgtA, N-acetylglucosamine glycosyltransferase, N-acetylglucosaminyltransferase, UDP-N-acetylglucosamine-lipopolysaccharide N-acetylglucosaminyltransferase, uridine diphosphoacetylglucosamine-lipopolysaccharide acetylglucosaminyltransferase, WahA glycosyltransferase
MetaCyc pathways: lipid A-core biosynthesis (Salmonella)
Protein in Neisseria meningitidis: immunotype L3 [Blixt 1999]; strains M981, NMB; obligate human pathogen; immunotype L3 [Kahler 1996]; studied in [Khaled 2008]
Names used in Neisseria meningitidis: LgtA [Khaled 2008]; N-acetylglucosaminyltransferase [Khaled 2008]
Protein in Aeromonas hydrophila: studied in [Jimenez 2009]
Names used in Aeromonas hydrophila: bifunctional glycosyltransferase [Jimenez 2009]; WahA glycosyltransferase [Jimenez 2009]
Protein in Neisseria meningitidis H44/76: immunotype L3 [Blixt 1999, Kahler 1996]
Protein in Salmonella enterica subsp. enterica serovar Typhimurium: UDPgalactose-4-epimerase mutant [Osborn 1964]
Protein in [Haemophilus] ducreyi: strains 35000HP and 35000HP-RSM212 [Sun 2002]
Protein in Neisseria gonorrhoeae: studied in [Sun 2002]

References:
[Osborn 1964] Osborn, M.J.; D'Ari, L. Enzymatic incorporation of N-acetylglucosamine into cell wall lipopolysaccharide in a mutant strain of Salmonella typhimurium (1964), Biochem. Biophys. Res. Commun., 16, 568-575.
[Sun 2002] Sun, S.; Scheffler, N.K.; Gibson, B.W.; Wang, J.; Munson, R.S., Jr. Identification and characterization of the N-acetylglucosamine glycosyltransferase gene of Haemophilus ducreyi (2002), Infect. Immun., 70, 5887-5892.
[Blixt 1999] Blixt, O.; van Die, I.; Norberg, T.; van den Eijnden, D.H. High-level expression of the Neisseria meningitidis lgtA gene in Escherichia coli and characterization of the encoded N-acetylglucosaminyltransferase as a useful catalyst in the synthesis of GlcNAcb1->3Gal and GalNAcb1->3Gal linkages (1999), Glycobiology, 9, 1061-1071.
[Kahler 1996] Kahler, C.M.; Carlson, R.W.; Rahman, M.M.; Martin, L.E.; Stephens, D.S. Two glycosyltransferase genes, lgtF and rfaK, constitute the lipooligosaccharide ice (inner core extension) biosynthesis operon of Neisseria meningitidis (1996), J. Bacteriol., 178, 6677-6684.
[Khaled 2008] Khaled, A.; Piotrowska, O.; Dominiak, K.; Auge, C. Exploring specificity of glycosyltransferases: synthesis of new sugar nucleotide related molecules as putative donor substrates (2008), Carbohydr. Res., 343, 167-178.
[Jimenez 2009] Jimenez, N.; Vilches, S.; Lacasta, A.; Regué, M.; Merino, S.; Tomás, J. A bifunctional enzyme in a single gene catalyzes the incorporation of GlcN into the Aeromonas core lipopolysaccharide (2009), J. Biol. Chem., 284, 32995-33005.